Curated chemical-gene interactions, Comparative Toxicogenomics Database (part 4 of 7)
Organism: Mus musculus

- ESR1 protein promotes the reaction [the compound results in decreased expression of EDN3 mRNA] (PMID 25210133)
- ESR1 protein promotes the reaction [the compound results in increased expression of EGFR mRNA] (PMID 25210133)
- the compound inhibits the reaction [perfluorooctanoic acid results in decreased expression of EGFR protein] (PMID 22414604)
- the compound promotes the reaction [Progesterone inhibits the reaction [perfluorooctanoic acid results in decreased expression of EGFR protein]] (PMID 22414604)
- Progesterone promotes the reaction [the compound inhibits the reaction [perfluorooctanoic acid results in decreased expression of EGFR protein]] (PMID 22414604)
- Fulvestrant inhibits the reaction [the compound results in increased expression of EGR1 mRNA] (PMID 25461906)
- Fulvestrant inhibits the reaction [the compound results in increased expression of EGR1 protein] (PMID 25461906)
- Mifepristone inhibits the reaction [Progesterone inhibits the reaction [the compound results in increased expression of EGR1 mRNA]] (PMID 25461906)
- Progesterone inhibits the reaction [the compound results in increased expression of EGR1 mRNA] (PMID 25461906)
- U 0126 inhibits the reaction [the compound results in increased expression of EGR1 protein] (PMID 25461906)
- [Polyphenols co-treated with the compound] results in decreased expression of EIF3I mRNA (PMID 30077407)
- [Polyphenols co-treated with the compound] results in increased expression of EMC6 mRNA (PMID 30077407)
- [Letrozole results in decreased abundance of the compound] which results in decreased expression of EPAS1 mRNA (PMID 19620711)
- [ERBB2 protein co-treated with ERBB3 protein] results in increased susceptibility to the compound (PMID 19861407)
- ESR1 protein promotes the reaction [the compound results in increased expression of ERRFI1 mRNA] (PMID 20667977)
- ESR1 protein promotes the reaction [the compound results in increased expression of ESCO2 mRNA] (PMID 25210133)
- the compound promotes the reaction [Lipopolysaccharides results in increased expression of ESM1 mRNA] (PMID 16977382)
- ESR1 protein promotes the reaction [the compound results in increased expression of ESPL1 mRNA] (PMID 25210133)
- 2-(2-amino-3-methoxyphenyl)-4H-1-benzopyran-4-one inhibits the reaction [the compound results in increased expression of ESR1 protein] (PMID 19340542)
- 4-nonylphenol inhibits the reaction [the compound results in increased expression of ESR1 mRNA] (PMID 22056370)
- benzyloxycarbonylleucyl-leucyl-leucine aldehyde inhibits the reaction [the compound results in decreased expression of ESR1 protein] (PMID 16055746)
- beta-hexachlorocyclohexane inhibits the reaction [the compound binds to ESR1 protein] (PMID 21278053)
- bisphenol A inhibits the reaction [the compound results in increased expression of ESR1 mRNA] (PMID 28476547)
- [bisphenol A results in increased phosphorylation of ESR1 protein] which results in increased activity of the compound (PMID 21813366)
- [Bromocriptine co-treated with the compound] results in increased expression of ESR1 protein (PMID 11786374)
- bu-zhong-yi-qi-tang inhibits the reaction [the compound results in increased expression of ESR1 mRNA] (PMID 17089059)
- [desmethylarzoxifene co-treated with the compound] results in decreased expression of ESR1 protein (PMID 26879975)
- Dieldrin inhibits the reaction [the compound binds to ESR1 protein] (PMID 21278053)
- Endosulfan inhibits the reaction [the compound binds to ESR1 protein] (PMID 21278053)
- ESR1 affects the reaction [the compound results in decreased expression of LHB protein] (PMID 10709760)
- ESR1 affects the reaction [the compound results in increased expression of ESR1 mRNA alternative form] (PMID 12399412)
- ESR1 affects the reaction [the compound results in increased expression of FOS mRNA] (PMID 21813366)
- ESR1 affects the susceptibility to the compound (PMID 10709760)
- ESR1 protein affects the reaction [the compound results in increased expression of FOS mRNA] (PMID 23552522)
- ESR1 protein affects the reaction [the compound results in increased expression of G6PDX mRNA] (PMID 10433208)
- ESR1 protein affects the reaction [the compound results in increased expression of INHBB mRNA] (PMID 23552522)
- ESR1 protein affects the reaction [the compound results in increased expression of INS2 protein] (PMID 18446233)
- ESR1 protein affects the reaction [the compound results in increased expression of LTF mRNA] (PMID 10433208)
- ESR1 protein mutant form inhibits the reaction [the compound results in increased expression of IGF1 mRNA] (PMID 19920132)
- ESR1 protein mutant form inhibits the reaction [the compound results in increased expression of STAT5A mRNA] (PMID 19920132)
- ESR1 protein mutant form results in decreased susceptibility to the compound (PMID 19920132)
- ESR1 protein mutant form results in increased abundance of the compound (PMID 22989549)
- ESR1 protein promotes the reaction [[the compound co-treated with Progesterone] results in increased expression of IHH mRNA] (PMID 25210133)
- ESR1 protein promotes the reaction [[the compound co-treated with Progesterone] results in increased expression of LIF mRNA] (PMID 25210133)
- ESR1 protein promotes the reaction [the compound results in decreased expression of ETS1 mRNA] (PMID 25210133)
- ESR1 protein promotes the reaction [the compound results in decreased expression of FZD10 mRNA] (PMID 25210133)
- ESR1 protein promotes the reaction [the compound results in decreased expression of FZD7 mRNA] (PMID 25210133)
- ESR1 protein promotes the reaction [the compound results in decreased expression of HMGA2 mRNA] (PMID 25210133)
- ESR1 protein promotes the reaction [the compound results in decreased expression of ID2 mRNA] (PMID 25210133)
- ESR1 protein promotes the reaction [the compound results in decreased expression of IGF1R mRNA] (PMID 25210133)
- ESR1 protein promotes the reaction [the compound results in decreased expression of IL7R mRNA] (PMID 25210133)
- ESR1 protein promotes the reaction [the compound results in decreased expression of LEF1 mRNA] (PMID 25210133)
- ESR1 protein promotes the reaction [the compound results in decreased expression of MAP2K6 mRNA] (PMID 25210133)
- ESR1 protein promotes the reaction [the compound results in decreased expression of MAP2K7 mRNA] (PMID 25210133)
- ESR1 protein promotes the reaction [the compound results in decreased expression of NGF mRNA] (PMID 25210133)
- ESR1 protein promotes the reaction [the compound results in decreased expression of NTRK2 mRNA] (PMID 25210133)
- ESR1 protein promotes the reaction [the compound results in decreased expression of PIK3R1 mRNA] (PMID 25210133)
- ESR1 protein promotes the reaction [the compound results in decreased expression of PTX3 mRNA] (PMID 25210133)
- ESR1 protein promotes the reaction [the compound results in decreased expression of SOX17 mRNA] (PMID 25210133)
- ESR1 protein promotes the reaction [the compound results in decreased expression of THBS1 mRNA] (PMID 25210133)
- ESR1 protein promotes the reaction [the compound results in decreased expression of THRB mRNA] (PMID 25210133)
- ESR1 protein promotes the reaction [the compound results in decreased expression of TLE1 mRNA] (PMID 25210133)
- ESR1 protein promotes the reaction [the compound results in increased expression of FGFR2 mRNA] (PMID 25210133)
- ESR1 protein promotes the reaction [the compound results in increased expression of FGFR3 mRNA] (PMID 25210133)
- ESR1 protein promotes the reaction [the compound results in increased expression of FOS mRNA] (PMID 20667977)
- ESR1 protein promotes the reaction [the compound results in increased expression of FOXM1 mRNA] (PMID 25210133)
- ESR1 protein promotes the reaction [the compound results in increased expression of GJA1 mRNA] (PMID 25210133)
- ESR1 protein promotes the reaction [the compound results in increased expression of GMNN mRNA] (PMID 25210133)
- ESR1 protein promotes the reaction [the compound results in increased expression of HELLS mRNA] (PMID 25210133)
- ESR1 protein promotes the reaction [the compound results in increased expression of KIF11 mRNA] (PMID 25210133)
- ESR1 protein promotes the reaction [the compound results in increased expression of KIF15 mRNA] (PMID 25210133)
- ESR1 protein promotes the reaction [the compound results in increased expression of KIF22 mRNA] (PMID 25210133)
- ESR1 protein promotes the reaction [the compound results in increased expression of KIF2C mRNA] (PMID 25210133)
- ESR1 protein promotes the reaction [the compound results in increased expression of KIF4A mRNA] (PMID 25210133)
- ESR1 protein promotes the reaction [the compound results in increased expression of KIFC1 mRNA] (PMID 25210133)
- ESR1 protein promotes the reaction [the compound results in increased expression of KLK1B5 mRNA] (PMID 25210133)
- ESR1 protein promotes the reaction [the compound results in increased expression of LPL mRNA] (PMID 17974624)
- ESR1 protein promotes the reaction [the compound results in increased expression of MAD2L1 mRNA] (PMID 25210133)
- ESR1 protein promotes the reaction [the compound results in increased expression of MAP2K1 mRNA] (PMID 25210133)
- ESR1 protein promotes the reaction [the compound results in increased expression of MASTL mRNA] (PMID 25210133)
- ESR1 protein promotes the reaction [the compound results in increased expression of MCM2 mRNA] (PMID 25210133)
- ESR1 protein promotes the reaction [the compound results in increased expression of MYBL2 mRNA] (PMID 25210133)
- ESR1 protein promotes the reaction [the compound results in increased expression of NEK2 mRNA] (PMID 25210133)
- ESR1 protein promotes the reaction [the compound results in increased expression of NR4A1 mRNA] (PMID 20667977)
- ESR1 protein promotes the reaction [the compound results in increased expression of NUBP1 mRNA] (PMID 25210133)
- ESR1 protein promotes the reaction [the compound results in increased expression of NUSAP1 mRNA] (PMID 25210133)
- ESR1 protein promotes the reaction [the compound results in increased expression of PLK1 mRNA] (PMID 25210133)
- ESR1 protein promotes the reaction [the compound results in increased expression of PLK4 mRNA] (PMID 25210133)
- ESR1 protein promotes the reaction [the compound results in increased expression of PPP2R2C mRNA] (PMID 25210133)
- ESR1 protein promotes the reaction [the compound results in increased expression of RCC1 mRNA] (PMID 25210133)
- ESR1 protein promotes the reaction [the compound results in increased expression of SERPINB5 mRNA] (PMID 25210133)
- ESR1 protein promotes the reaction [the compound results in increased expression of SGO1 mRNA] (PMID 25210133)
- ESR1 protein promotes the reaction [the compound results in increased expression of SOX11 mRNA] (PMID 25210133)
- ESR1 protein promotes the reaction [the compound results in increased expression of SOX9 mRNA] (PMID 25210133)
- ESR1 protein promotes the reaction [the compound results in increased expression of STAT3 mRNA] (PMID 25210133)
- ESR1 protein promotes the reaction [the compound results in increased expression of STIL mRNA] (PMID 25210133)
- ESR1 protein promotes the reaction [the compound results in increased expression of TOP2A mRNA] (PMID 25210133)
- ESR1 protein promotes the reaction [the compound results in increased expression of TPX2 mRNA] (PMID 25210133)
- ESR1 protein promotes the reaction [the compound results in increased expression of WNT10A mRNA] (PMID 25210133)
- ESR1 protein promotes the reaction [the compound results in increased expression of WNT10B mRNA] (PMID 25210133)
- ESR1 protein promotes the reaction [the compound results in increased expression of WNT7B mRNA] (PMID 25210133)
- ESR2 affects the reaction [the compound results in decreased expression of ESR1 protein] (PMID 11145618)
- the compound binds to and affects the transport of ESR1 protein (PMID 23552522)
- the compound binds to and results in increased activity of ESR1 protein (PMID 20209442)
- [the compound co-treated with 2,2-bis(4-hydroxyphenyl)-1,1,1-trichloroethane] results in decreased expression of ESR1 mRNA (PMID 11509743)
- [the compound co-treated with bisindolylmaleimide I] results in increased expression of ESR1 mRNA (PMID 12927369)
- [the compound co-treated with Methoxychlor metabolite] results in decreased expression of ESR1 mRNA (PMID 11509743)
- [the compound co-treated with PRL protein] results in increased expression of ESR1 protein (PMID 11786374)
- [the compound co-treated with Tetrachlorodibenzodioxin] results in decreased expression of ESR1 protein (PMID 12612060)
- the compound inhibits the reaction [Fulvestrant results in increased expression of ESR1 mRNA] (PMID 30061528)
- the compound inhibits the reaction [manganese chloride results in decreased expression of ESR1 protein] (PMID 29183790)
- the compound promotes the reaction [ESR1 protein binds to FOS promoter] (PMID 17991765)
- the compound promotes the reaction [ESR1 protein binds to IGF1 promoter] (PMID 19920132)
- the compound promotes the reaction [[ESR1 protein binds to STAT5A promoter] which results in increased expression of STAT5A mRNA] (PMID 19920132)
- Fulvestrant inhibits the reaction [ESR1 protein promotes the reaction [the compound results in increased expression of LPL mRNA]] (PMID 17974624)
- Fulvestrant inhibits the reaction [the compound binds to and affects the transport of ESR1 protein] (PMID 23552522)
- Fulvestrant inhibits the reaction [the compound binds to and results in increased activity of ESR1 protein] (PMID 20209442)
- Fulvestrant inhibits the reaction [the compound results in increased expression of ESR1 mRNA] (PMID 15236189, 16280380, 23552522)
- Fulvestrant promotes the reaction [the compound results in increased expression of ESR1 protein] (PMID 19340542)
- [Metoclopramide co-treated with the compound] results in decreased expression of ESR1 protein (PMID 11786374)
- [Polyphenols co-treated with the compound] results in decreased expression of ESR1 mRNA (PMID 30077407)
- Progesterone inhibits the reaction [ESR1 protein promotes the reaction [the compound results in increased expression of LPL mRNA]] (PMID 17974624)
- [Raloxifene Hydrochloride co-treated with the compound] results in decreased expression of ESR1 protein (PMID 26879975)
- SB 203580 inhibits the reaction [the compound results in increased expression of ESR1 protein] (PMID 19340542)
- Tamoxifen promotes the reaction [the compound results in increased expression of ESR1 protein] (PMID 19340542)
- Tetradecanoylphorbol Acetate promotes the reaction [the compound results in increased expression of ESR1 protein] (PMID 19340542)
- Toremifene inhibits the reaction [the compound results in increased expression of ESR1 mRNA] (PMID 12079510)
- Toremifene inhibits the reaction [the compound results in increased expression of ESR1 protein] (PMID 12079510)
- 4-nonylphenol inhibits the reaction [the compound results in increased expression of ESR2 mRNA] (PMID 22056370)
- beta-hexachlorocyclohexane inhibits the reaction [the compound binds to ESR2 protein] (PMID 21278053)
- bisphenol A inhibits the reaction [the compound results in increased expression of ESR2 mRNA] (PMID 28476547)
- bu-zhong-yi-qi-tang inhibits the reaction [the compound results in increased expression of ESR2 mRNA] (PMID 17089059)
- Dieldrin inhibits the reaction [the compound binds to ESR2 protein] (PMID 21278053)
- Endosulfan inhibits the reaction [the compound binds to ESR2 protein] (PMID 21278053)
- ESR2 affects the reaction [[the compound co-treated with Progesterone] results in increased expression of OXT mRNA] (PMID 12834440)
- ESR2 affects the reaction [the compound results in increased expression of PGR protein] (PMID 11145618)
- ESR2 protein affects the susceptibility to the compound (PMID 11145618)
- ESR2 protein alternative form inhibits the reaction [the compound results in increased expression of ESR2 protein] (PMID 27634370)
- ESR2 protein promotes the reaction [the compound results in increased expression of LPL mRNA] (PMID 17974624)
- the compound binds to and affects the activity of ESR2 protein alternative form (PMID 15924412)
- [the compound co-treated with 2,2-bis(4-hydroxyphenyl)-1,1,1-trichloroethane] results in decreased expression of ESR2 mRNA (PMID 11509743)
- [the compound co-treated with 2,2-bis(4-hydroxyphenyl)-1,1,1-trichloroethane] results in increased expression of ESR2 mRNA (PMID 11509743)
- [the compound co-treated with Methoxychlor metabolite] results in decreased expression of ESR2 mRNA (PMID 11509743)
- [the compound co-treated with Methoxychlor metabolite] results in increased expression of ESR2 mRNA (PMID 11509743)
- the compound inhibits the reaction [ESR2 protein alternative form results in increased expression of GNRH1 mRNA] (PMID 16439454)
- the compound inhibits the reaction [Fulvestrant results in decreased expression of ESR2 mRNA alternative form] (PMID 28356238)
- Fulvestrant inhibits the reaction [ESR2 protein promotes the reaction [the compound results in increased expression of LPL mRNA]] (PMID 17974624)
- NCOA1 protein promotes the reaction [the compound results in increased expression of ESR2 protein] (PMID 27634370)
- NCOA1 protein promotes the reaction [the compound results in increased expression of ESR2 protein alternative form] (PMID 27634370)
- NCOA2 protein inhibits the reaction [ESR2 protein alternative form inhibits the reaction [the compound results in increased expression of ESR2 protein]] (PMID 27634370)
- NCOA2 protein promotes the reaction [the compound results in increased expression of ESR2 protein] (PMID 27634370)
- NCOA2 protein promotes the reaction [the compound results in increased expression of ESR2 protein alternative form] (PMID 27634370)
- NCOA3 protein promotes the reaction [the compound results in increased expression of ESR2 protein alternative form] (PMID 27634370)
- Progesterone inhibits the reaction [ESR2 protein promotes the reaction [the compound results in increased expression of LPL mRNA]] (PMID 17974624)
- FAS gene mutant form results in decreased susceptibility to the compound (PMID 15545282)
- the compound inhibits the reaction [Lipopolysaccharides results in increased expression of FBLIM1 mRNA] (PMID 16977382)
- FGF8 protein inhibits the reaction [FSHB protein results in increased abundance of the compound] (PMID 22366471)
- [Polyphenols co-treated with the compound] results in decreased expression of FGFR2 mRNA (PMID 30077407)
- [the compound co-treated with Progesterone] results in increased expression of FKBP5 mRNA (PMID 19693291)
- the compound inhibits the reaction [[Bucladesine co-treated with Fulvestrant] results in decreased expression of FKBP5 mRNA] (PMID 26427651)
- 2-(2-amino-3-methoxyphenyl)-4H-1-benzopyran-4-one inhibits the reaction [the compound results in increased expression of FOS mRNA] (PMID 21813366)
- daidzein inhibits the reaction [the compound results in increased expression of FOS mRNA] (PMID 11473722)
- Drugs, Chinese Herbal inhibits the reaction [the compound results in increased expression of FOS mRNA] (PMID 11285193, 11506814)
- Drugs, Chinese Herbal inhibits the reaction [the compound results in increased expression of FOS protein] (PMID 11285193)
- [the compound co-treated with Progesterone] results in increased expression of FOS mRNA (PMID 18556351)
- GPER1 affects the reaction [the compound results in increased expression of FOS mRNA] (PMID 21813366)
- RTKI cpd inhibits the reaction [the compound results in increased expression of FOS mRNA] (PMID 21813366)
- Toremifene inhibits the reaction [the compound results in increased expression of FOS mRNA] (PMID 12079510)
- Toremifene inhibits the reaction [the compound results in increased expression of FOS protein] (PMID 12079510)
- Fulvestrant inhibits the reaction [the compound results in decreased expression of FOXA1 mRNA] (PMID 37657410)
- [the compound co-treated with Progesterone] results in decreased expression of FOXP3 mRNA (PMID 19693291)
- FSHB protein promotes the reaction [TGFB3 protein results in increased secretion of the compound] (PMID 21586554)
- FSHB protein results in increased abundance of the compound (PMID 23536570)
- KITLG protein inhibits the reaction [FSHB protein results in increased abundance of the compound] (PMID 22366471)
- KIT protein affects the reaction [KITLG protein inhibits the reaction [FSHB protein results in increased abundance of the compound]] (PMID 22366471)
- SU 5402 inhibits the reaction [KITLG protein inhibits the reaction [FSHB protein results in increased abundance of the compound]] (PMID 22366471)
- [the compound co-treated with Progesterone co-treated with Corn Oil] results in increased expression of FST mRNA (PMID 32186404)
- [bisphenol A results in increased susceptibility to the compound] which results in increased expression of FZD10 mRNA (PMID 27312807)
- 1,4-bis(2-(3,5-dichloropyridyloxy))benzene inhibits the reaction [[Progesterone co-treated with the compound] results in increased expression of G6PC1 mRNA] (PMID 21768169)
- bisphenol A inhibits the reaction [the compound results in increased expression of G6PC1 mRNA] (PMID 28476547)
- bisphenol A inhibits the reaction [the compound results in increased expression of G6PC1 protein] (PMID 28476547)
- [Progesterone co-treated with the compound] results in increased expression of G6PC1 mRNA (PMID 21768169)
- [bisphenol A results in increased susceptibility to the compound] which results in decreased expression of G6PDX mRNA (PMID 27312807)
- Fulvestrant inhibits the reaction [the compound results in increased expression of G6PDX mRNA] (PMID 10433208)
- [Polyphenols co-treated with the compound] results in decreased expression of GADD45A mRNA (PMID 30077407)
- [Polyphenols co-treated with the compound] results in decreased expression of GAR1 mRNA (PMID 30077407)
- [bisphenol A results in increased susceptibility to the compound] which results in increased expression of GDF10 mRNA (PMID 27312807)
- [the compound co-treated with Progesterone] promotes the reaction [Cuprizone results in increased expression of GFAP mRNA] (PMID 19031445)
- the compound results in increased expression of and results in increased secretion of GH protein (PMID 16015026)
- Tamoxifen inhibits the reaction [the compound results in increased expression of GH mRNA] (PMID 22349083)
- [the compound co-treated with Progesterone] results in increased expression of GLI1 mRNA (PMID 22958837)
- the compound inhibits the reaction [SHH protein results in increased expression of GLI1 mRNA] (PMID 20434536)
- [Polyphenols co-treated with the compound] results in decreased expression of GNAS mRNA (PMID 30077407)
- [Polyphenols co-treated with the compound] results in decreased expression of GNGT2 mRNA (PMID 30077407)
- Fulvestrant inhibits the reaction [the compound results in decreased expression of GNRH1 mRNA] (PMID 10537130)
- [the compound co-treated with Progesterone] inhibits the reaction [Triptorelin Pamoate affects the expression of GNRHR mRNA] (PMID 17185802)
- [the compound co-treated with Progesterone] results in decreased expression of GNRHR mRNA (PMID 17185802)
- the compound inhibits the reaction [Triptorelin Pamoate affects the expression of GNRHR mRNA] (PMID 17185802)
- the compound affects the reaction [PTK2B protein affects the expression of GPER1 mRNA] (PMID 29428397)
- [the compound co-treated with Progesterone] results in decreased expression of GPRC5C mRNA (PMID 19693291)
- [the compound co-treated with 2,2-bis(4-hydroxyphenyl)-1,1,1-trichloroethane] results in decreased expression of GPX3 mRNA (PMID 11509743)
- [the compound co-treated with 2,2-bis(4-hydroxyphenyl)-1,1,1-trichloroethane] results in increased expression of GPX3 mRNA (PMID 11509743)
- [the compound co-treated with Methoxychlor metabolite] results in decreased expression of GPX3 mRNA (PMID 11509743)
- [the compound co-treated with Methoxychlor metabolite] results in increased expression of GPX3 mRNA (PMID 11509743)
- [the compound co-treated with Progesterone] results in increased expression of GPX3 mRNA (PMID 18556351, 19693291)
- afimoxifene inhibits the reaction [the compound results in increased expression of GREB1 mRNA] (PMID 26879975)
- desmethylarzoxifene inhibits the reaction [the compound results in increased expression of GREB1 mRNA] (PMID 26879975)
- Raloxifene Hydrochloride inhibits the reaction [the compound results in increased expression of GREB1 mRNA] (PMID 26879975)
- [Lithium Chloride co-treated with the compound] results in decreased expression of GRIN1 mRNA (PMID 19285052)
- [[Lithium Chloride co-treated with the compound] results in decreased expression of GRIN1 mRNA] which affects the susceptibility to Excitatory Amino Acid Agonists (PMID 19285052)
- [Polyphenols co-treated with the compound] results in decreased expression of GRN mRNA (PMID 30077407)
- 2-(4-morpholinyl)-8-phenyl-4H-1-benzopyran-4-one inhibits the reaction [the compound results in increased phosphorylation of GSK3B protein] (PMID 15845746)
- Progesterone inhibits the reaction [the compound results in increased phosphorylation of GSK3B protein] (PMID 15845746)
- [the compound co-treated with Progesterone] results in decreased expression of GSN mRNA (PMID 18556351)
- [Polyphenols co-treated with the compound] results in decreased expression of GSS mRNA (PMID 30077407)
- [Polyphenols co-treated with the compound] results in decreased expression of GTF2H2 mRNA (PMID 30077407)
- [Polyphenols co-treated with the compound] results in decreased expression of GUK1 mRNA (PMID 30077407)
- [Polyphenols co-treated with the compound] results in decreased expression of H2-Q5 mRNA (PMID 30077407)
- [the compound co-treated with Progesterone] results in increased expression of HAND2 protein (PMID 25210133)
- [the compound co-treated with Progesterone] results in increased expression of HBP1 mRNA (PMID 18556351)
- [Polyphenols co-treated with the compound] results in decreased expression of HCFC1R1 mRNA (PMID 30077407)
- [the compound co-treated with Progesterone] results in decreased expression of HEPH mRNA (PMID 19693291)
- the compound inhibits the reaction [[Galactose co-treated with Aluminum Chloride] results in increased expression of HES1 protein] (PMID 35537655)
- [the compound co-treated with Progesterone] results in increased expression of HMGCL mRNA (PMID 18556351)
- the compound inhibits the reaction [triptolide results in decreased expression of HMOX1 protein] (PMID 38735593)
- [Tetrachlorodibenzodioxin co-treated with the compound] results in decreased expression of HMOX1 mRNA (PMID 18691609)
- [Polyphenols co-treated with the compound] results in decreased expression of HNMT mRNA (PMID 30077407)
- [Polyphenols co-treated with the compound] results in decreased expression of HNRNPD mRNA (PMID 30077407)
- the compound inhibits the reaction [Fulvestrant results in increased expression of HOXA10 mRNA] (PMID 30061528)
- Fulvestrant inhibits the reaction [the compound results in decreased expression of HOXA10 mRNA] (PMID 30061528)
- [the compound co-treated with Progesterone co-treated with Corn Oil] results in increased expression of HOXA11 mRNA (PMID 32186404)
- the compound promotes the reaction [Lipopolysaccharides results in increased expression of HOXA9 mRNA] (PMID 16977382)
- [bisphenol A results in increased susceptibility to the compound] which results in decreased expression of HSD11B2 mRNA (PMID 27312807)
- HSD17B12 protein results in increased chemical synthesis of the compound (PMID 17641292)
- [Polyphenols co-treated with the compound] results in increased expression of HSD17B2 mRNA (PMID 30077407)
- Fulvestrant inhibits the reaction [the compound results in increased expression of HSF1 mRNA] (PMID 12927369)

Compound: Estradiol (MeSH D004958)
